MNXR185253: reaction in the MetaNetX namespace

Reaction: formate (MNXM39) + 2 Flavin (MNXM729101) + (S)-nornicotine (MNXM738480) + 2 H2O (WATER) = (S)-nicotine (MNXM727560) + 2 Reduced flavin (MNXM728242) + 2 O2 (MNXM735438)
Not balanced or not checked.
Compounds:
- formate (MNXM39; chebi:15740), CHO2, charge -1, SMILES [H]C(=O)[O-]
- Flavin (MNXM729101; seedM:cpd11630), C12H9N4O2*, charge 0, SMILES [*]N1C2=CC(C)=C(C)C=C2N=C2C(=O)NC(=O)N=C21
- (S)-nornicotine (MNXM738480; chebi:190184), C9H13N2, charge 1, SMILES C1=CC([C@@H]2CCC[NH2+]2)=CN=C1
- H2O (WATER; mnx:WATER), H2O, charge 0, SMILES [H]O[H]
- (S)-nicotine (MNXM727560; chebi:59806), C10H15N2, charge 1, SMILES C[NH+]1CCC[C@H]1C1=CN=CC=C1
- Reduced flavin (MNXM728242; seedM:cpd21035), C12H11N4O2*, charge 0, SMILES [*]N1C2=CC(C)=C(C)C=C2NC2C(=O)NC(=O)N=C21
- O2 (MNXM735438; chebi:15379), O2, charge 0, SMILES O=O

The same reaction in each source database:
- ModelSEED rxn43589: 2 O2 + Nicotine + 2 Reduced flavin = 2 H2O + Formate + 3 H+ + Nornicotine + 2 Flavin
